# Phospho-N-acetylmuramoyl-pentapeptide-transferase (mraY, b0087, UniProt P0A6W3); also called UDP-MurNAc-pentapeptide phosphotransferase

Organism: Escherichia coli K-12 MG1655
EC: 2.7.8.13
Location: Cell inner membrane; Multi-pass membrane protein
General function: Involved in phospho-N-acetylmuramoyl-pentapeptide-transferase activity
Specific function: First step of the lipid cycle reactions in the biosynthesis of the cell wall peptidoglycan

## Reactions
UDP-N-acetyl-α-D-muramoyl-L-alanyl-γ-D-glutamyl-meso-2,6-diaminopimeloyl-D-alanyl-D-alanine + di-trans,octa-cis-undecaprenyl phosphate => Uridine 5'-monophosphate + Undecaprenyl-diphospho-N-acetylmuramoyl-L-alanyl-D-glutamyl-meso-2,6-diaminopimeloyl-D-alanyl-D-alanine

## Metabolites
Di-trans,poly-cis-undecaprenyl phosphate; Mur2Ac(oyl-L-Ala-gamma-D-Glu-L-Lys-D-Ala-D-Ala)-diphosphoundecaprenol; MurAc(oyl-L-Ala-D-gamma-Glu-L-Lys-D-Ala-D-Ala)-diphospho-undecaprenol; N-Acetylmuramoyl-L-alanyl-D-glutamyl-L-lysyl-D-alanyl-D-alanine-diphosphoundecaprenyl-N-acetylglucosamine; N-Acetylmuramoyl-L-alanyl-D-glutamyl-meso-2,6-diaminopimelyl-D-alanyl-D-alanine-diphosphoundecaprenol; UDP-Mur2Ac(oyl-L-Ala-gamma-D-Glu-L-Lys-D-Ala-D-Ala); UDP-N-acetyl-α-D-muramoyl-L-alanyl-γ-D-glutamyl-meso-2,6-diaminopimeloyl-D-alanyl-D-alanine; UDP-N-Acetylmuramoyl-L-alanyl-D-glutamyl-6-carboxy-L-lysyl-D-alanyl-D-alanine; UDP-N-Acetylmuramoyl-L-alanyl-D-glutamyl-L-lysyl-D-alanyl-D-alanine; Undecaprenyl phosphate; Undecaprenyl-diphospho-N-acetylmuramoyl-(N-acetylglucosamine)-L-alanyl-D-glutaminyl-meso-2,6-diaminopimeloyl-D-alanyl-D-alanine; Undecaprenyl-diphospho-N-acetylmuramoyl-L-alanyl-D-glutamyl-meso-2,6-diaminopimeloyl-D-alanyl-D-alanine; Uridine 5'-monophosphate

## Gene Ontology
Component: cell part; integral to membrane; intrinsic to membrane; membrane; membrane part
Function: catalytic activity; phospho-N-acetylmuramoyl-pentapeptide-transferase activity; phosphotransferase activity, for other substituted phosphate groups; transferase activity; transferase activity, transferring phosphorus-containing groups
Process: aminoglycan metabolic process; carbohydrate metabolic process; glycosaminoglycan metabolic process; metabolic process; peptidoglycan biosynthetic process; peptidoglycan metabolic process; polysaccharide metabolic process; primary metabolic process

## References
PMID 9278503, PMID 10564498, PMID 15919996, PMID 215212, PMID 16738553, PMID 2179861, PMID 1846850, PMID 1630901